Reaction: L-allysine zwitterion (CHEBI:58321) + L-glutamate(1-) (CHEBI:29985) + hydron (CHEBI:15378) + NADPH(4-) (CHEBI:57783) => water (CHEBI:15377) + L-saccharopinate(1-) (CHEBI:57951) + NADP(3-) (CHEBI:58349)

Mechanism proposal 1 (rating 3 of 3): In the forward reaction from glutamate and alpha-aminoadipic-delta-semialdehyde to saccharopine, first, the amino nitrogen atom of the glutamate acts as a nucleophile to attack the carbon atom of the aldehyde group of alpha-aminoadipate-delta-semialdehyde, resulting in the formation of carbinoamine. Second, elimination of a water molecule results in Schiff-base intermediate and finally, NADPH transfers hydrides to the intermediate to form saccharopine. In the reverse reaction, the hydrolysis of the Schiff-base requires the nucleophilic attack of a water molecule on carbon C6 of saccharopine. Asp126 activates a water molecule to promote the hydrolysis.
Step 1. The first step in the mechanism is nucleophilic attack of the glutamate amine nitrogen at the R-group carbonyl carbon of alpha-aminoadipate-delta-semialdehyde. This occurs with concomitant transfer of a proton to AASA's R group carbonyl oxygen and loss of a proton from the bridging amine to give a carbinolamine intermediate.
Step 2. The carbinolamine intermediate undergoes a 1,3 intramolecular proton transfer to the hydroxyl group. There is then loss of water and formation of an unprotonated Schiff base intermediate.
Step 3. The Schiff base intermediate is reduced via hydride transfer from NADPH with concomitant protonation of the developing amine nitrogen. The identity of the proton donor is currently unknown.
Chemical components: bimolecular nucleophilic addition, overall product formed, hydride transfer, rate-determining step, dehydration, intermediate formation, overall reactant used, elimination (not covered by the Ingold mechanisms), proton transfer, aromatic unimolecular elimination by the conjugate base
References: (PMID:11080625); (PMID:21993247)

Catalytic residues:
- Asp126 (Asp126 in PDB 1e5q chain C, CATH 3.30.360.10): 

The enzyme is saccharopine dehydrogenase (NADP+, L-glutamate-forming) (EC 1.5.1.10), M-CSA entry 618. Reference protein: LYS3 (Q9P4R4) of Pyricularia oryzae (strain 70-15 / ATCC MYA-4617 / FGSC 8958) (Rice blast fungus) (Magnaporthe oryzae).
Two lysine biosynthesis pathway: ubiquitous diaminopimelate pathway found in plants, bacteria and lower fungi. And the alpha-aminoadipate pathway (AAA pathway) found in higher fungi and cyanobacteria. The AAA pathway synthesises lysine from alpha-ketoglutarate and it is a member of the glutamate family of amino acid biosynthetic pathways. A number of fungi using this lysine synthesis pathway are human and plant pathogens. Selective inhibition of the essential biosynthetic pathway of lysine can be a possible means of controlling these pathogens. Saccharopine reductase catalyses the penultimate step in the AAA pathway in which glutamate and alpha-aminoadipic-delta-semialdehyde are reversibly converted to saccharophine, using, in preference, NADPH as cofactor. But it can also utilise NADH though with low catalytic efficiency.
